C1d-C5a:C1b-*:C1b+C1b+O1a-C1b+C1b+O5a
KEGG reaction class RC01946 (atom-type changes at the reaction centre, the different atoms and the matched atoms)

Substrate-product pairs
3-Hydroxy-3-(4-methylpent-3-en-1-yl)glutaryl-CoA / 7-Methyl-3-oxo-6-octenoyl-CoA

Reactions
3-Hydroxy-3-(4-methylpent-3-en-1-yl)glutaryl-CoA <=> 7-Methyl-3-oxo-6-octenoyl-CoA + Acetate (R08090)

Pathways
Pinene, camphor and geraniol degradation (rn00907)
Microbial metabolism in diverse environments (rn01120)

Orthologs
hydroxymethylglutaryl-CoA lyase [EC:4.1.3.4] (K01640)
